A compound

[Properties]
* Formula: C16H24N2O4
* Exact mass: 308.1736
* Mol weight: 308.37

Name of this compound: Ubenimex
KEGG compound C00732

[Comment]
* Same as: D00087

[Cross-references]
* CAS: 58970-76-6
* PubChem: 3996
* ChEBI: 3070
* KNApSAcK: C00018078
* NIKKAJI: J12.831G
